Reaction: H2O + Ethylbenzene <-> 2 H+ + 1-Phenylethanol (SABIO-RK)
Pathways: Ethylbenzene degradation
KEGG Reaction: R05495